Receptor: PROKR2
Organism: Homo sapiens
Protein name: Prokineticin receptor 2

Ligands in cell-cell communication lists:
- PROK1 (Prokineticin-1): listed by Baccin 2019 (via LIANA), CellChatDB (via LIANA), CellChatDB v2, CellPhoneDB (via LIANA), CellPhoneDB v5, CellTalkDB, Cellinker (via LIANA), ConnectomeDB2025, EMBRACE (via LIANA), Guide to Pharmacology (via LIANA), HPMR (via LIANA), LIANA consensus, LRdb, NicheNet v1, NicheNet v2, OmniPath ligrecextra, Pavlicev 2017, Ramilowski 2015, connectomeDB2020, iTALK; PROK signalling; secreted signaling; Signaling by Prokineticin; ligand-receptor; secreted ligand; literature supported; stimulation; PMID 24496457, 12054613, 11886876, 15772293
- PROK2 (Prokineticin-2): listed by Baccin 2019 (via LIANA), CellChatDB (via LIANA), CellChatDB v2, CellPhoneDB (via LIANA), CellPhoneDB v5, CellTalkDB, Cellinker (via LIANA), ConnectomeDB2025, EMBRACE (via LIANA), Guide to Pharmacology (via LIANA), LIANA consensus, LRdb, NicheNet v1, NicheNet v2, OmniPath ligrecextra, Pavlicev 2017, Ramilowski 2015, connectomeDB2020, iTALK; PROK signalling; secreted signaling; Signaling by Prokineticin; ligand-receptor; secreted ligand; literature supported; stimulation; PMID 24496457, 15772293, 12024206, 12054613
- ADIPOQ (Adiponectin): listed by CellPhoneDB (via LIANA), LIANA consensus
- (-)-Morphine: listed by MetaLinksDB; metabolite binding; score 382
- 2-Arachidonyl Glycerol ether: listed by MetaLinksDB; metabolite binding; score 205
- AGT (Angiotensinogen): listed by NicheNet v1; predicted
- ANXA1 (Annexin A1): listed by NicheNet v1; predicted
- APP (Amyloid-beta precursor protein): listed by NicheNet v1; predicted
- AVP (Vasopressin-neurophysin 2-copeptin): listed by NicheNet v1; predicted
- Acetaldehyde: listed by MetaLinksDB; metabolite binding; score 322
- Acetylcholine: listed by MetaLinksDB; metabolite activation; score 921
- Adenosine: listed by MetaLinksDB; metabolite binding; score 237
- Alfentanil: listed by MetaLinksDB; metabolite binding; score 273
- Amitriptyline: listed by MetaLinksDB; metabolite binding; score 286
- Amoxapine: listed by MetaLinksDB; metabolite binding; score 214
- Amphetamine: listed by MetaLinksDB; metabolite binding; score 275
- Anandamide: listed by MetaLinksDB; metabolite binding; score 211
- CCK (Cholecystokinin): listed by NicheNet v1; predicted
- Carvedilol: listed by MetaLinksDB; metabolite binding; score 274
- Chlorpromazine: listed by MetaLinksDB; metabolite binding; score 267
- Ciprofloxacin: listed by MetaLinksDB; metabolite binding; score 282
- Clenbuterol: listed by MetaLinksDB; metabolite binding; score 276
- Cyclohexylamine: listed by MetaLinksDB; metabolite binding; score 307
- D-Mannose: listed by MetaLinksDB; metabolite binding; score 322
- Desipramine: listed by MetaLinksDB; metabolite binding; score 280
- Dopamine: listed by MetaLinksDB; metabolite binding; score 410
- EDN1 (Endothelin-1): listed by NicheNet v1; predicted
- EDN2 (Endothelin-2): listed by NicheNet v1; predicted
- EDN3 (Endothelin-3): listed by NicheNet v1; predicted
- F2 (Prothrombin): listed by NicheNet v1; predicted
- GAST (Gastrin): listed by NicheNet v1; predicted
- GCG (Pro-glucagon): listed by NicheNet v1; predicted
- GHRL (Appetite-regulating hormone): listed by NicheNet v1; predicted
- GNRH1 (Progonadoliberin-1): listed by NicheNet v1; predicted
- GRP (Gastrin-releasing peptide): listed by NicheNet v1; predicted
- Glycine: listed by MetaLinksDB; metabolite binding; score 283
- HCRT (Hypocretin neuropeptide precursor): listed by NicheNet v1; predicted
- Histamine: listed by MetaLinksDB; metabolite binding; score 935; metabolite activation
- KISS1 (Metastasis-suppressor KiSS-1): listed by NicheNet v1; predicted
- KNG1 (Kininogen-1): listed by NicheNet v1; predicted
- NMB (Neuromedin-B): listed by NicheNet v1; predicted
- NMS (Neuromedin-S): listed by NicheNet v1; predicted
- NMU (Neuromedin-U): listed by NicheNet v1; predicted
- NPFF (Pro-FMRFamide-related neuropeptide FF): listed by NicheNet v1; predicted
- NPS (Neuropeptide S): listed by NicheNet v1; predicted
- NTS (Neurotensin/neuromedin N): listed by NicheNet v1; predicted
- Norepinephrine: listed by MetaLinksDB; metabolite binding; score 922
- Nortriptyline: listed by MetaLinksDB; metabolite binding; score 286
- OXT (Oxytocin-neurophysin 1 proprotein): listed by NicheNet v1; predicted
- Oxymetazoline: listed by MetaLinksDB; metabolite binding; score 270
- PA(16:0/16:0): listed by MetaLinksDB; metabolite binding; score 322
- PE(16:0/16:0): listed by MetaLinksDB; metabolite binding; score 322
- PMCH (Pro-MCH): listed by NicheNet v1; predicted
- Palmitic acid: listed by MetaLinksDB; metabolite binding; score 945; metabolite activation
- Polyoxyethylene 40 monostearate: listed by MetaLinksDB; metabolite binding; score 287
- Prazosin: listed by MetaLinksDB; metabolite binding; score 366
- Prostaglandin E1: listed by MetaLinksDB; metabolite binding; score 271
- Prostaglandin E2: listed by MetaLinksDB; metabolite binding; score 928
- QRFP (Orexigenic neuropeptide QRFP): listed by NicheNet v1; predicted
- Retinal: listed by MetaLinksDB; metabolite binding; score 322
- SAA1 (Serum amyloid A-1 protein): listed by NicheNet v1; predicted
- Serotonin: listed by MetaLinksDB; metabolite binding; score 928
- TAC1 (Protachykinin-1): listed by NicheNet v1; predicted
- TAC3 (Tachykinin-3): listed by NicheNet v1; predicted
- TRH (Pro-thyrotropin-releasing hormone): listed by NicheNet v1; predicted
- Tamsulosin: listed by MetaLinksDB; metabolite binding; score 325
- Thioproperazine: listed by MetaLinksDB; metabolite binding; score 275
- Thromboxane A2: listed by MetaLinksDB; metabolite inhibition; score 921
- Thymidine: listed by MetaLinksDB; metabolite binding; score 205
- Trazodone: listed by MetaLinksDB; metabolite binding; score 209
- Trehalose: listed by MetaLinksDB; metabolite binding; score 322
- UTS2 (Urotensin-2): listed by NicheNet v1; predicted
- UTS2B (Urotensin-2B): listed by NicheNet v1; predicted
- Uridine 5'-diphosphate: listed by MetaLinksDB; metabolite binding; score 917
- Valsartan: listed by MetaLinksDB; metabolite binding; score 417; metabolite activation
- XCL1 (Lymphotactin): listed by NicheNet v1; predicted
- XCL2 (Cytokine SCM-1 beta): listed by NicheNet v1; predicted
- beta-Ionone: listed by MetaLinksDB; metabolite binding; score 322